Protein: SLC6A12 (solute carrier family 6 member 12)
Organism: Canis lupus familiaris
Source: PhosphoSitePlus regulatory sites
Protein type: Membrane protein, integral; Membrane protein, multi-pass; Transporter; Transporter, SLC family
UniProt: P27799

Modified sites with a known effect (2):
- T40 phosphorylation: VKDRGQWtNKMEFVL | domain SNF | function: activity, induced; intracellular localization | note: important for trafficking and insertion of SLC6A12 in the plasma membrane | PMID 24829506
- T612 phosphorylation: LIVGEKEtHL_____ | function: molecular association, regulation; phosphorylation | protein binding: LIN7C (disrupted) | PMID 15591048
